DDT + Reduced acceptor + Oxygen <=> cis-2,3-Dihydrodiol 1,1,1-trichloro-2,2-bis(4'-chlorophenyl)ethane + Acceptor
KEGG reaction R05260

[Equation]
DDT + Reduced acceptor + Oxygen <=> cis-2,3-Dihydrodiol 1,1,1-trichloro-2,2-bis(4'-chlorophenyl)ethane + Acceptor

[Compounds]
- Oxygen (C00007, O2)
- Acceptor (C00028)
- Reduced acceptor (C00030)
- DDT (C04623, C14H9Cl5)
- cis-2,3-Dihydrodiol 1,1,1-trichloro-2,2-bis(4'-chlorophenyl)ethane (C06649, C14H11Cl5O2)

[Substrate-product pairs]
- DDT / cis-2,3-Dihydrodiol 1,1,1-trichloro-2,2-bis(4'-chlorophenyl)ethane (RC00267)
